Cholesterol synthesis and metabolism in astrocytes and neurons
Cholesterol as a modifying agent of the neurovascular unit structure and function under physiological and pathological conditions. Ewelina Czuba, et al. Metab Brain Dis. 2017;32(4):935-948. PMC5504126, Fig. 2

Cholesterol synthesis and metabolism in astrocytes and neurons. Cholesterol is biosynthesized in astrocytes via Bloch pathway, while in neurons via Kandutsch-Russell pathway. In both pathways, Acetyl-CoA is converted to LA and definitively transformed to cholesterol, but they differ in level of the cholesterol precursors: while DE is the main precursor in astrocytes, as LA, LT and 7D are present mainly in neurons. Synthesized in astrocytes APOE is secreted in the form of APOE-containing cholesterol by the ABC transporter and absorbed by neurons via the LRP1/LDLR receptors by endocytosis. The excess cholesterol is converted into 24S–OHC by Cyp46A1 in order to excrete it across BBB and BCSFB to the circulation. It can also be released by the ABC transporter or utilized for the formation of new cellular membranes and microdomains as the lipid rafts. Alternatively, small amount of cholesterol can also be taken up as 27-OHC from the circulation into the brain. Abbreviations: 7D 7-dehydrocholesterol, 24S–OHC 24(S)-hydroxycholesterol, 27-OHC 27-hydroxycholesterol, Acetyl-CoA acetyl coenzyme A, APOE apolipoprotein E, ABC transporter ATP-binding cassette transporter, Cyp46A1 cholesterol 24-hydroxylase, DE desmosterol, LA lanosterol, LT lathosterol, LRP1/LDLR receptors low-density lipoprotein receptor-related protein 1/ low-density lipoprotein receptor

Candidate Homo sapiens genes, from OCR of the figure and alias matching: APOE, LRP1, LDLR, CYP46A1
